Automatic matches of the figure's words to Homo sapiens gene names (unchecked): TMEM37, TG

Caption: Pathogen-induced dynamics within the plant endomembrane system. (A) Different proteins and metabolites relevant for plant defense (green) can be secreted into the apoplast via the secretory pathway. Pathogen detection and signaling depends on the endocytosis of pattern recognition receptors (blue). (B) Pathogens have evolved effectors (red) to efficiently inhibit conventional trafficking routes and thus, functional plant defense. Upon pathogen attack, plants use unconventional trafficking pathways (dashed arrows) such as multivesicular bodies (MVB)/ late endosomes (LE) fusion with the plasma membrane (PM) and endoplasmic reticulum (ER) body formation for compensation.
Paper: Plant Cells under Attack: Unconventional Endomembrane Trafficking during Plant Defense. Guillermo Ruano, et al. Plants (Basel). 2020 Mar;9(3):389. PMC7154882, Figure 1
Pathway figure: Pathogen-induced dynamics within the plant endomembrane system
